Caption: Reagents and conditions: Pathway A: (e) ethyl bromoacetate 8, CS2, acetonitrile r.t, 12–24 h. (f) NaOAc, glacial acetic acid, stirring, reflux 6–8 h. Pathway B: (g) ethyl chloroacetate 12 (1 mmol), r.t 30 min–1 h, CS2 (2 mmol) in (2 mL) DMF, KOH (3 mmol) and 10 a,b (1 mmol), r.t overnight.
Paper: Design, Synthesis, and Antiproliferative Activity of Novel Neocryptolepine–Rhodanine Hybrids. Mohamed El-Bahnsawye, et al. Molecules. 2022 Nov;27(21):7599. PMC9656124, S7
Pathway figure: Design, Synthesis, and Antiproliferative Activity of Novel Neocryptolepine–Rhodanine Hybrids
